Galactose metabolism in Escherichia coli O9:H4 (strain HS)

Class: Carbohydrate metabolism

Member: Galactokinase, gene galK (EcHS_A0811), UniProt A7ZY13, EC 2.7.1.6
  alpha-D-galactose + ATP = alpha-D-galactose 1-phosphate + ADP + H(+) [RHEA:13553]
  Location: Cytoplasm
  Evidence for the pathway: by sequence model
